# TOM40 mitochondrial outer membrane translocase core complex
Organism: Saccharomyces cerevisiae S288C
Complex Portal accession: CPX-473
Also called: Tom core complex; Mitochondrial outer membrane translocase core complex; GIP complex; General import pore
Assembly: Heterodecamer

Core cation-selective high-conductance channel of the mitochondrial outer membrane preprotein translocase, through which nuclear-encoded precursor proteins cross the membrane in an unfolded state. Most mitochondrial proteins are synthesized in the cytosol, imported into mitochondria, sorted to one of the four submitochondrial compartments, where they function, and attain their functional native conformation, which is often facilitated by assembly into the membrane or a multiprotein complex. The existance of this core complex may be an artefact of the purification process but yeast cells lacking the receptor subunits (TOM20 and TOM70) are viable and import proteins at a reduced rate into the mitochondria.

Properties: The core complex (CPX-473) forms a stable dimer arranged in twofold symmetry. TOM40 appears to form a pore with a highly negatively charged surface, consisting of 19 beta-strands arranged in a largely anti-parallel fashion. The negative charge of this channel may act to attract positively charged polypeptides, such as pre-sequences, to initiate translocation. The dimeric complex may further associate into larger oligomers through lateral stacking. Each TOM40 channel possesses two precursor exit sites. TOM22, TOM40 and TOM7 guide pre-sequence-containing preproteins to the exit in the middle of the dimer, whereas TOM5 and a TOM40 N-terminal extension guide pre-proteins lacking a pre-sequence to the exit at the periphery of the dimer.

Gene Ontology: mitochondrial outer membrane (GO:0005741); mitochondrial outer membrane translocase complex (GO:0005742); protein import into mitochondrial outer membrane (GO:0045040)

Components:
- TOM40 (Mitochondrial import receptor subunit TOM40, UniProt P23644), 2 copies
- TOM6 (Mitochondrial import receptor subunit TOM6, UniProt P33448), 2 copies
- TOM22 (Mitochondrial import receptor subunit TOM22, UniProt P49334), 2 copies
- TOM7 (Mitochondrial import receptor subunit TOM7, UniProt P53507), 3 copies
- TOM5 (Mitochondrial import receptor subunit TOM5, UniProt P80967), 2 copies

PDB structures: 6UCU, 6UCV
EMDB maps: EMD-20728, EMD-20729
Evidence: physical interaction evidence used in manual assertion (ECO:0000353); intact:EBI-1180467
References: PMID 12857785, PMID 17263664, PMID 31740857